Organism: Homo sapiens
Source: DisGeNet, disease

Members (6):
- CSF3, DAPK1, GSTM1, PML, RAD9A, RARA

Category: Neoplasms, Second Primary